# Evans blue
KEGG compound C19422

[Properties]
  Formula: C34H24N6O14S4. 4Na
  Exact mass: 959.9824
  Mol weight: 960.81

[Cross-references]
  CAS: 314-13-6
  PubChem: 124490094
  ChEBI: 82467
